tert-butanol monooxygenase
Rhea reaction RHEA:50012

Enzyme classification: EC 1.14.13.229, tert-butanol monooxygenase
Equation: tert-butanol + NADPH + O2 + H(+) = 2-methylpropane-1,2-diol + NADP(+) + H2O
Left side:
- tert-butanol: CHEBI:45895; formula C4H10O, charge 0; SMILES CC(C)(C)O
- NADPH [NADPH(4−)]: CHEBI:57783; formula C21H26N7O17P3, charge -4; SMILES NC(=O)C1=CN([C@@H]2O[C@H](COP(=O)([O-])OP(=O)([O-])OC[C@H]3O[C@@H](n4cnc5c(N)ncnc54)[C@H](OP(=O)([O-])[O-])[C@@H]3O)[C@@H](O)[C@H]2O)C=CC1
- O2 [dioxygen]: CHEBI:15379; formula O2, charge 0; SMILES O=O
- H(+) [hydron]: CHEBI:15378; formula H, charge 1; SMILES [H+]
Right side:
- 2-methylpropane-1,2-diol: CHEBI:131845; formula C4H10O2, charge 0; SMILES CC(C)(O)CO
- NADP(+) [NADP(3−)]: CHEBI:58349; formula C21H25N7O17P3, charge -3; SMILES NC(=O)c1ccc[n+]([C@@H]2O[C@H](COP(=O)([O-])OP(=O)([O-])OC[C@H]3O[C@@H](n4cnc5c(N)ncnc54)[C@H](OP(=O)([O-])[O-])[C@@H]3O)[C@@H](O)[C@H]2O)c1
- H2O [water]: CHEBI:15377; formula H2O, charge 0; SMILES O
Reaction SMILES (left to right): CC(C)(C)O.NC(=O)C1=CN([C@@H]2O[C@H](COP(=O)([O-])OP(=O)([O-])OC[C@H]3O[C@@H](N4C=NC5=C4N=CN=C5N)[C@H](OP(=O)([O-])[O-])[C@@H]3O)[C@@H](O)[C@H]2O)C=CC1.O=O.[H+]>>CC(C)(O)CO.NC(=O)C1=CC=C[N+]([C@@H]2O[C@H](COP(=O)([O-])OP(=O)([O-])OC[C@H]3O[C@@H](N4C=NC5=C4N=CN=C5N)[C@H](OP(=O)([O-])[O-])[C@@H]3O)[C@@H](O)[C@H]2O)=C1.[H]O[H]
Status: approved, chemically balanced.
Cross-references: MetaCyc RXN-17610; KEGG R11447

Enzymes curated in Swiss-Prot (1 proteins, 1 organisms):
- Aquincola tertiaricarbonis: mdpJ, Tert-butanol monooxygenase / tert-amyl alcohol desaturase oxygenase subunit (G8FRC5; physiological direction left-to-right; experimental; PMID:22194447)

Literature: PMID:22194447
